RCI50 (SGD:S000001616)
Organism: Saccharomyces cerevisiae S288C
Type: Gene Ontology causal activity model

Annotated activities:
- RCI50 has no recorded biological process [no data found: GO_REF:0000015]
- RCI50 has no recorded molecular function [no data found: GO_REF:0000015]
Other statements:
- RCI50 (located in mitochondrion) [high throughput direct assay: PMID 26928762]